1-Oleoyl-L-Phosphatidate (cpd37214) in ModelSEED biochemistry

formula C22H38O8PR, charge -2; SMILES *C(=O)O[C@H](COC(=O)CCCCCCC/C=C\CCCCCCCC)COP(=O)([O-])[O-]

Synonyms: 1-(9Z-octadecenoyl)-2-acyl-sn-glycero-3-phosphate(2-); 1-oleoyl-2-acyl-sn-phosphatidate(2-); a 1-(9Z-octadecenoyl)-2-acyl-sn-glycero-3-phosphate; a 1-oleoyl 2-acyl-sn-glycerol 3-phosphate; a 1-oleoyl-2-acyl-sn-glycerol 3-phosphate

MetaCyc 1-Oleoyl-2-Acyl-Glycerol-P, 1-Oleoyl-L-Phosphatidate; ChEBI 145397

Formed in:
- O2 + 2 H+ + 2 Reduced-ferredoxins + 1-Stearoyl-L-Phosphatidate <=> 2 H2O + 2 Oxidized-ferredoxins + 1-Oleoyl-L-Phosphatidate (rxn43777, EC 1.14.19.28)
Consumed in:
- O2 + 2 H+ + 2 Reduced-ferredoxins + 1-Oleoyl-L-Phosphatidate <=> 2 H2O + 2 Oxidized-ferredoxins + 1-Linoleoyl-L-Phosphatidate (rxn48066)
- H2O + 1-Oleoyl-L-Phosphatidate <=> Carboxylic acid + 1-Acyl-sn-glycerol 3-phosphate (rxn55184)